Reaction: UDP-N-glycolylmuramoyl-L-alanine + D-glutamate + ATP = ADP + UDP-N-glycolylmuramoyl-L-alanyl-D-glutamate + phosphate
Not balanced or not checked.
Compounds:
- UDP-N-glycolylmuramoyl-L-alanine (MNXM13225; biggM:ugma)
- D-glutamate (MNXM331; chebi:29986), C5H8NO4, charge -1, SMILES [NH3+][C@H](CCC(=O)[O-])C(=O)[O-]
- ATP (MNXM3; chebi:30616), C10H12N5O13P3, charge -4, SMILES NC1=NC=NC2=C1N=CN2[C@@H]1O[C@H](COP(=O)([O-])OP(=O)([O-])OP(=O)([O-])[O-])[C@@H](O)[C@H]1O
- ADP (MNXM40333; chebi:456216), C10H12N5O10P2, charge -3, SMILES NC1=NC=NC2=C1N=CN2[C@@H]1O[C@H](COP(=O)([O-])OP(=O)([O-])[O-])[C@@H](O)[C@H]1O
- UDP-N-glycolylmuramoyl-L-alanyl-D-glutamate (MNXM7869; biggM:ugmag)
- phosphate (MNXM9; chebi:43474), HO4P, charge -2, SMILES [H]OP(=O)([O-])[O-]

The same reaction in each source database:
- BiGG: ADP C10H12N5O10P2 + H+ + Phosphate + UDP-N-glycolylmuramoyl-L-alanyl-D-glutamate = ATP C10H12N5O13P3 + D-Glutamate + UDP-N-glycolylmuramoyl-L-alanine
- ModelSEED: ATP + D-Glutamate + UDP-N-glycolylmuramoyl-L-alanine = ADP + Phosphate + H+ + UDP-N-glycolylmuramoyl-L-alanyl-D-glutamate

Names: UDP-N-glycolylmuramoyl-L-alanyl-D-glutamate synthetase; UGMAGS

Source identifiers: BiGG UGMAGS, ModelSEED rxn10773
MetaNetX MNXR105092
